Glyburide
Cavia porcellus, Comparative Toxicogenomics Database, MeSH D005905

Glyburide results in decreased activity of protein:
- CFTR (PMID 15365090)

Interactions in context:
- Glyburide inhibits the reaction [[Lithocholic Acid binds to and results in increased activity of GPBAR1 protein] which results in decreased transport of Calcium] (PMID 20624794)
- Glyburide inhibits the reaction [[Taurochenodeoxycholic Acid binds to and results in increased activity of GPBAR1 protein] which results in decreased transport of Calcium] (PMID 20624794)

Effects on cell and tissue processes:
- Glyburide inhibits the reaction [Potassium Chloride results in increased smooth muscle contraction], in Urinary Bladder, Muscle, Smooth (PMID 33625779)
- Glyburide results in decreased smooth muscle contraction, in Urinary Bladder, Muscle, Smooth (PMID 33625779)
